MAN2C1 (mannosidase, alpha, class 2C, member 1)
Signalling relations curated in SPIKE. Organism: Homo sapiens.

- Interacts with: KIAA1549L (Y2H) [PMID 14667819]; PRRC2A (IP) [PMID 14667819, 16713569]